Organism: Deinococcus geothermalis (strain DSM 11300 / CIP 105573 / AG-3a)

Member: Phosphate acyltransferase, gene plsX (Dgeo_1834), UniProt Q1IXA5, EC 2.3.1.274
  a fatty acyl-[ACP] + phosphate = an acyl phosphate + holo-[ACP] [RHEA:42292]
  Location: Cytoplasm
  Function: Catalyzes the reversible formation of acyl-phosphate (acyl-PO(4)) from acyl-[acyl-carrier-protein] (acyl-ACP). This enzyme utilizes acyl-ACP as fatty acyl donor, but not acyl-CoA.
  Evidence for the pathway: by sequence model
Member: Glycerol-3-phosphate acyltransferase, gene plsY (Dgeo_1788), UniProt Q1IXF1, EC 2.3.1.275
  an acyl phosphate + sn-glycerol 3-phosphate = a 1-acyl-sn-glycero-3-phosphate + phosphate [RHEA:34075]
  Location: Cell membrane; Multi-pass membrane protein
  Evidence for the pathway: by sequence model

Pathway: phospholipid metabolism (lipid metabolism) in Deinococcus geothermalis (strain DSM 11300 / CIP 105573 / AG-3a).
